aflatoxin B1-formamidopyrimidine
Homo sapiens, Comparative Toxicogenomics Database, MeSH C061392

Effects on cell and tissue processes:
- [NEIL1 protein results in increased base-excision repair] inhibits the reaction [[Aflatoxin B1 metabolite results in increased DNA modification] which results in increased abundance of aflatoxin B1-formamidopyrimidine] (PMID 33595290)
